Curated chemical-gene interactions, Comparative Toxicogenomics Database
Organism: Homo sapiens

Interactions in context:
- [CYB5B protein co-treated with CYB5R3 protein co-treated with MTARC1 protein] results in increased reduction of the compound (PMID 22924387)
- [CYB5B protein co-treated with CYB5R3 protein co-treated with MTARC2 protein] results in increased reduction of the compound (PMID 22924387)

Compound: N(4)-hydroxycytosine (MeSH C021202)
